Equation: 3-hydroxybenzoyl-CoA + AH2 + 2 ATP + 2 H2O = 3-hydroxycyclohexa-1,5-diene-1-carbonyl-CoA + A + 2 ADP + 2 phosphate + 2 H(+)
Left side:
- 3-hydroxybenzoyl-CoA [3-hydroxybenzoyl-CoA(4−)]: CHEBI:57342; formula C28H36N7O18P3S, charge -4; SMILES CC(C)(COP(=O)([O-])OP(=O)([O-])OC[C@H]1O[C@@H](n2cnc3c(N)ncnc32)[C@H](O)[C@@H]1OP(=O)([O-])[O-])[C@@H](O)C(=O)NCCC(=O)NCCSC(=O)c1cccc(O)c1
- AH2 [hydrogen donor]: CHEBI:17499; formula H2R, charge 0; SMILES [H]*[H]
- 2 x ATP [ATP(4−)]: CHEBI:30616; formula C10H12N5O13P3, charge -4; SMILES Nc1ncnc2c1ncn2[C@@H]1O[C@H](COP(=O)([O-])OP(=O)([O-])OP(=O)([O-])[O-])[C@@H](O)[C@H]1O
- 2 x H2O [water]: CHEBI:15377; formula H2O, charge 0; SMILES O
Right side:
- 3-hydroxycyclohexa-1,5-diene-1-carbonyl-CoA [3-hydroxycyclohexa-1,5-diene-1-carbonyl-CoA(4−)]: CHEBI:58801; formula C28H38N7O18P3S, charge -4; SMILES CC(C)(COP(=O)([O-])OP(=O)([O-])OC[C@H]1O[C@@H](n2cnc3c(N)ncnc32)[C@H](O)[C@@H]1OP(=O)([O-])[O-])[C@@H](O)C(=O)NCCC(=O)NCCSC(=O)C1=CC(O)CC=C1
- A [hydrogen acceptor]: CHEBI:13193; formula R, charge 0; SMILES *
- 2 x ADP [ADP(3−)]: CHEBI:456216; formula C10H12N5O10P2, charge -3; SMILES Nc1ncnc2c1ncn2[C@@H]1O[C@H](COP(=O)([O-])OP(=O)([O-])[O-])[C@@H](O)[C@H]1O
- 2 x phosphate [hydrogenphosphate]: CHEBI:43474; formula HO4P, charge -2; SMILES O=P([O-])([O-])O
- 2 x H(+) [hydron]: CHEBI:15378; formula H, charge 1; SMILES [H+]
Reaction SMILES (left to right): CC(C)(COP(=O)([O-])OP(=O)([O-])OC[C@H]1O[C@@H](N2C=NC3=C2N=CN=C3N)[C@H](O)[C@@H]1OP(=O)([O-])[O-])[C@@H](O)C(=O)NCCC(=O)NCCSC(=O)C1=CC=CC(O)=C1.[H]*[H].NC1=NC=NC2=C1N=CN2[C@@H]1O[C@H](COP(=O)([O-])OP(=O)([O-])OP(=O)([O-])[O-])[C@@H](O)[C@H]1O.NC1=NC=NC2=C1N=CN2[C@@H]1O[C@H](COP(=O)([O-])OP(=O)([O-])OP(=O)([O-])[O-])[C@@H](O)[C@H]1O.[H]O[H].[H]O[H]>>CC(C)(COP(=O)([O-])OP(=O)([O-])OC[C@H]1O[C@@H](N2C=NC3=C2N=CN=C3N)[C@H](O)[C@@H]1OP(=O)([O-])[O-])[C@@H](O)C(=O)NCCC(=O)NCCSC(=O)C1=CC(O)CC=C1.*.NC1=NC=NC2=C1N=CN2[C@@H]1O[C@H](COP(=O)([O-])OP(=O)([O-])[O-])[C@@H](O)[C@H]1O.NC1=NC=NC2=C1N=CN2[C@@H]1O[C@H](COP(=O)([O-])OP(=O)([O-])[O-])[C@@H](O)[C@H]1O.O=P([O-])([O-])O.O=P([O-])([O-])O.[H+].[H+]
Status: approved, chemically balanced.

Enzymes curated in Swiss-Prot (4 proteins, 1 organisms):
- Thauera aromatica: bcrC (O87874; experimental; PMID:11208796, PMID:8575453); bcrB (O87875; experimental; PMID:11208796, PMID:8575453); bcrA (O87876; experimental; PMID:11208796, PMID:8575453); bcrD (O87877; experimental; PMID:11208796, PMID:8575453)

Literature: PMID:11208796

Enzyme classification: EC 1.3.99.n1, 3-hydroxybenzoyl-CoA reductase
Rhea entry RHEA:25420.
